One subsystem of Rienksma2014 - Genome-scale constraint-based metabolic model of M.tuberculosis (BioModels MODEL1411110000), a genome-scale metabolic model of Mycobacterium tuberculosis: 7 reactions and 10 genes.

- Undecaprenyl phosphate + UDP-N-acetyl-D-glucosamine → UMP + N-Acetyl-D-glucosaminyldiphosphoundecaprenol in the cytoplasm. R08856 (EC 2.7.8.33), no gene assigned.
- dTDP-6-deoxy-L-mannose + N-Acetyl-D-glucosaminyldiphosphoundecaprenol → dTDP + Rha-GlcNAc-DPP in the cytoplasm. WBBL (EC 2.-.-.-), encoded by Rv3265c and Rv1525.
- 30 UDP-alpha-D-galacto-1,4-furanose + Rha-GlcNAc-DPP ⇌ 30 UDP + galactan-decaprenylphosphate large complex in the cytoplasm. GLFT3, encoded by Rv3808c.
- galactan-decaprenylphosphate large complex + arabinofuranose-decaprenylphosphate ⇌ decaprenyl phosphate + arabinogalactan large complex in the cytoplasm. Arabinofuranosyl transferase (M tb), encoded by Rv3792.
- 70 arabinofuranose-decaprenylphosphate + arabinogalactan large complex ⇌ 70 decaprenyl phosphate + arabinogalactan-decaprenylphosphate large complex in the cytoplasm. EMB, encoded by Rv3794 and Rv3795 and Rv3793.
- decaprenyl phosphate + 5-Phospho-alpha-D-ribose 1-diphosphate → Diphosphate + decaprenylphoshoryl-5-phosphoribose in the cytoplasm. DPPR, encoded by Rv3806c.
- decaprenylphoshoryl-5-phosphoribose → arabinofuranose-decaprenylphosphate in the cytoplasm. ARAFDPP, encoded by Rv3790 and Rv3791.

Subsystem: Arabinogalactan biosynthesis